Pathway: isopentenyl diphosphate biosynthesis via DXP pathway
Organism: Vibrio campbellii (strain ATCC BAA-1116)

Class: Isoprenoid biosynthesis

Sub-pathway: isopentenyl diphosphate from 1-deoxy-D-xylulose 5-phosphate
Step 1 of 6: 1-deoxy-D-xylulose 5-phosphate reductoisomerase, gene dxr (VIBHAR_03231), UniProt A7MXZ4, EC 1.1.1.267
  1-deoxy-D-xylulose 5-phosphate + NADPH + H(+) => 2-C-methyl-D-erythritol 4-phosphate + NADP(+) [RHEA:13717]
  Cofactors: Mg(2+), Mn(2+)
  Function: Catalyzes the NADPH-dependent rearrangement and reduction of 1-deoxy-D-xylulose-5-phosphate (DXP) to 2-C-methyl-D-erythritol 4-phosphate (MEP).
  Evidence for the pathway: by sequence model
Step 3 of 6: 4-diphosphocytidyl-2-C-methyl-D-erythritol kinase, gene ispE (VIBHAR_01247), UniProt A7MY79, EC 2.7.1.148
  4-CDP-2-C-methyl-D-erythritol + ATP = 4-CDP-2-C-methyl-D-erythritol 2-phosphate + ADP + H(+) [RHEA:18437]
  Function: Catalyzes the phosphorylation of the position 2 hydroxy group of 4-diphosphocytidyl-2C-methyl-D-erythritol.
  Evidence for the pathway: by sequence model
Step 4 of 6: 2-C-methyl-D-erythritol 2,4-cyclodiphosphate synthase, gene ispF (VIBHAR_03522), UniProt A7MTS5, EC 4.6.1.12
  4-CDP-2-C-methyl-D-erythritol 2-phosphate = 2-C-methyl-D-erythritol 2,4-cyclic diphosphate + CMP [RHEA:23864]
  Cofactors: a divalent metal cation
  Function: Involved in the biosynthesis of isopentenyl diphosphate (IPP) and dimethylallyl diphosphate (DMAPP), two major building blocks of isoprenoid compounds. Catalyzes the conversion of 4-diphosphocytidyl-2-C-methyl-D-erythritol 2-phosphate (CDP-ME2P) to 2-C-methyl-D-erythritol 2,4-cyclodiphosphate (ME-CPP) with a corresponding release of cytidine 5-monophosphate (CMP).
  Evidence for the pathway: by sequence model
Step 5 of 6: 4-hydroxy-3-methylbut-2-en-1-yl diphosphate synthase (flavodoxin), gene ispG (VIBHAR_01067), UniProt A7MU42, EC 1.17.7.3
  (2E)-4-hydroxy-3-methylbut-2-enyl diphosphate + oxidized [flavodoxin] + H2O + 2 H(+) = 2-C-methyl-D-erythritol 2,4-cyclic diphosphate + reduced [flavodoxin] [RHEA:43604]
  Cofactors: [4Fe-4S] cluster
  Function: Converts 2C-methyl-D-erythritol 2,4-cyclodiphosphate (ME-2,4cPP) into 1-hydroxy-2-methyl-2-(E)-butenyl 4-diphosphate.
  Evidence for the pathway: by sequence model
